Key immune and inflammatory responses in SLE
Understanding Sex Differences in Autoimmune Diseases: Immunologic Mechanisms. Yu Rin Kim, et al. Int J Mol Sci. 2025 Aug;26(15). PMC12346812, F5

Key immune and inflammatory responses in SLE. Innate immunity plays a central role in the early stages of SLE through the activation of the IFN-I pathway. In SLE, U1 snRNP (small nuclear ribonucleoprotein, RNA-containing immune complexes), derived from apoptotic or necrotic cell debris, are taken up by immune cells via Fc receptors (FcRs), and the single-stranded RNA within U1 snRNP is recognized by endosomal TLRs. This recognition triggers IFN-I production by plasmacytoid dendritic cells (pDCs) via the JAK-STAT pathway. TLR7 activation promotes the differentiation of age-associated B cells (ABCs) into autoantibody-producing cells, while TLR8 activation stimulates TNF-α-producing monocytes that infiltrate the kidney. B cells, activated through BCR engagement and receptors such as BAFFR, TACI, APRIL, and CD19/CD20, interact with T cells through MHC-II-antigen–TCR/CD4 and CD40–CD40L signaling. Cytokines such as IL-4, IL-12, and IL-23 further promote T cell activation and inflammation. Autoantibodies form immune complexes that perpetuate adaptive immune responses and drive disease progression. All other abbreviations are defined in the main text and listed at the end of the manuscript. All one-way arrows indicate activation and forward progression along the pathway, bidirectional arrows represent interactions between components, and truncated lines indicate inhibition

Text mining of the figure suggests these Homo sapiens genes: TLR8, TLR7, BTK, IRF5, PDC, BCR, CD40, MTOR, CD4, CD19, TH
